Possible Homo sapiens genes, matched automatically to the figure's text: HGF, USF1, HNF4A

Caption: Schematic diagram of HGF-mediated inhibition of gluconeogenesis in primary hepatocytes. HGF signaling pathway activates AMPK signaling, leading to USF-1 activation via a DNA-PK-dependent pathway. USF-1 indirectly inhibits gluconeogenesis by binding to corepressor SHP gene promoter and induces SHP gene expression, which subsequently inhibits key gluconeogenic enzyme genes PEPCK and Glc-6-Pase (G6Pase) via inhibition of HNF4α and results in decreased gluconeogenesis.
Paper: Hepatocyte Growth Factor Family Negatively Regulates Hepatic Gluconeogenesis via Induction of Orphan Nuclear Receptor Small Heterodimer Partner in Primary Hepatocytes. Dipanjan Chanda, et al. J Biol Chem. 2009 Oct 16;284(42):28510-28521. PMC2781394, FIGURE 8
Pathway figure: HGF-mediated inhibition of gluconeogenesis in primary hepatocytes
